Type: synthetic organic

Targets:
- L-Tryptophan hydroxylase 1 [TPH1] (inhibitor, inhibition; pIC50 7.5; human; PMID 28041831)
- L-Tryptophan hydroxylase 2 [TPH2] (inhibitor, inhibition; pIC50 8.1; human; PMID 28041831)

Ligand: rodatristat